Ortholog: Hantaviridae RNA-directed RNA polymerase L
KEGG ortholog K26134
Symbol: L
EC: 2.7.7.48, 3.1.-.-

Pathways:
  Virion - Lassa virus and SFTS virus (map03273)
